EC 1.15.1.1: superoxide dismutase (BRENDA) (part 2 of 36)
Reaction: 2 superoxide + 2 H+ = O2 + H2O2

Protein (continued):
- Cu,Zn-SOD; further papers [Lee 1981b, Calabrese 1972, Tanaka 1996, Fujii 1995, Kim 1998, Ozturk-Urek 2001, Kang 1997, Liu 2002, Ikeda 1995, Holdom 1996, Banci 1995]
- Cu,Zn-SOD: 2 isozymes I and II; Solanum lycopersicum [Kwiatowski 1986]
- Cu,Zn-SOD: 3 isozymes AA, AB, BB; Xenopus laevis [Capo 1990]
- Cu,Zn-SOD: SOD-II; Citrullus lanatus subsp. vulgaris [Bueno 1992]
- Cu,Zn-SOD; Mn-SOD; Saccharomyces cerevisiae, Homo sapiens, Rattus norvegicus, Neurospora crassa [Cass 1985, Marklund 1984, Asayama 1985, Henry 1980]
- Cu,Zn-SOD; Peking duck; Anas platyrhynchos domestica [Liu 2002]
- Cu,Zn-SOD; strain ATCC25521; Photobacterium leiognathi [Redford 1990]
- Cu,Zn-SOD; var. bullata sub var. gemmifera; Brassica oleracea [Walker 1991]
- Cu,Zn-SOD; var. diptera; Marchantia paleacea [Tanaka 1996]
- CuZn-type enzyme, expression in Escherichia coli; Homo sapiens [Ahl 2004]
- EC-SOD with Cu,Zn-SOD activity; Homo sapiens [He 2002]
- Fe-SOD; Escherichia coli Fe-SOD, Pseudomonas putida, Pseudomonas putida Fe-SOD, Thermoplasma acidophilum, Thermoplasma acidophilum Fe-SOD, Nuphar lutea Fe-SOD, Escherichia coli, Brassica rapa subsp. oleifera, Brassica rapa subsp. oleifera Fe-SOD, Solanum lycopersicum, Solanum lycopersicum Fe-SOD, Crithidia fasciculata Fe-SOD, Leptolyngbya boryana, Leptolyngbya boryana Fe-SOD, Arthrospira platensis, Arthrospira platensis Fe-SOD, Methanobacterium bryantii, Methanobacterium bryantii Fe-SOD, Megalodesulfovibrio gigas, Megalodesulfovibrio gigas Fe-SOD [Beyer 1991, Cass 1985, Salin 1982, Slykhouse 1976, Salin 1980, Kwiatowski 1985, Le Trant 1983, Misra 1975, Lumsden 1976, Yamakura 1976, Kirby 1981, Dos Santos 2000]
- Fe-SOD and Mn-SOD; CCM 2833; Halomonas halmophila [Sanchez-Moreno 1989b]
- Fe-SOD, but features are similar to Mn-SOD; Methanothermobacter thermautotrophicus [Takao 1991]
- Fe-SOD, when grown anaerobically; Bacteroides fragilis [Beyer 1991]
- Fe-SOD: 2 isozymes, contains also Zn2+ and Cu2+; Mn-SOD, Cu,Zn-SOD; Ginkgo biloba [Duke 1985]
- Fe-SOD; 3 isozymes; Crithidia fasciculata [Le Trant 1983]
- Fe-SOD; sub spec. macrophyllum; Nuphar lutea [Salin 1982]
- IFO 3268, Mn-SOD; Gluconobacter cerinus [Tsukuda 1987]
- IFO 3329; Mn-SOD; Niallia circulans [Lee 1988]
- Large White boars; Sus scrofa [Orzolek 2013]
- Mn-SOD; Homo sapiens, Homo sapiens Mn-SOD, Escherichia coli Mn-SOD, Geobacillus stearothermophilus, Geobacillus stearothermophilus Mn-SOD, Thermus thermophilus, Thermus thermophilus Mn-SOD, Saccharomyces cerevisiae Mn-SOD, Virgibacillus halodenitrificans, Virgibacillus halodenitrificans Mn-SOD, Pisum sativum, Pisum sativum Mn-SOD, Acholeplasma laidlawii, Acholeplasma laidlawii Mn-SOD, Rattus norvegicus, Rattus norvegicus Mn-SOD, Niallia circulans Mn-SOD, Paracoccus denitrificans, Paracoccus denitrificans Mn-SOD, Spinacia oleracea, Spinacia oleracea Mn-SOD, Azotobacter chroococcum, Azotobacter chroococcum Mn-SOD, Neurospora crassa Mn-SOD, Saccharomyces cerevisiae, Thermus aquaticus, Thermus aquaticus Mn-SOD, Porphyridium purpureum, Porphyridium purpureum Mn-SOD, Cereibacter sphaeroides Mn-SOD, Chersonesometrus fulvipes, Chersonesometrus fulvipes Mn-SOD, Pseudomonas carboxydohydrogena Mn-SOD [Wagner 1989, Beyer 1991, Cass 1985, Denariaz 1990, Sevilla 1982, Reinards 1984, Ishikawa 1987, Matsuda 1990, McAdam 1977a, McAdam 1977b, Marklund 1984, Asayama 1985, Salin 1978, Sevilla 1980, Lee 1988, Terech 1981, Hayakawa 1985, Buchanan 1980, Henry 1980, Ravindranath 1975, Sato 1977, Misra 1977, Sato 1978, Lumsden 1976, Ramanaiah 1992]
- Mn-SOD; further papers [An 1997, Palma 1998, Borders 1998]
- Mn-SOD and Fe-SOD; Streptococcus mutans [Beyer 1991]
- Mn-SOD, O2-inducible; Bacteroides fragilis [Gregory 1985]
- Mn-SOD, and 2 isozymes of Cu,Zn-SOD; Cyprinus carpio [Vig 1989]
- Mn-SOD; Fe-SOD; Escherichia coli [Beyer 1991, Cass 1985]
- Mn-SOD; strain DSM 1083; Pseudomonas carboxydohydrogena [An 1997]
- MnSOD encoded by gene sodA, and FeSOD encoded by gene sodB; Pseudomonas putida [Kim 2000]
- NCMB 559; Microbacterium maritypicum, Microbacterium maritypicum NCMB 559 [Sanchez-Moreno 1989b]
- NCMB 561; Planomicrobium okeanokoites, Planomicrobium okeanokoites NCMB 561 [Sanchez-Moreno 1989b]
- SOD-I; Zea mays, Zea mays SOD-I [Baum 1983]
- SOD-II, SOD-IV both belonging to Cu,Zn-SODs; SOD-III; Zea mays [Baum 1981]
- SOD-III; Zea mays SOD-III [Baum 1981]
- a grass specie adapted to the extreme climate of the Maritime Antarctic; Deschampsia antarctica [Sanchez-Venegas 2009]
- a human pathogenic fungus, strain 90.4595, gene sodC; Scedosporium apiospermum [Lima 2007]
- adult, 3 isoforms; Mytilus edulis [Manduzio 2003]
- aerobically grown; Mn-SOD; Cereibacter sphaeroides [Lumsden 1976]
- collected from Khamir port located in the north shore of Persian Gulf; Avicennia marina [Zeinali 2017]
- collected from Qinglangang Mangrove Reserve, Wenchang, Hainan, China; Sonneratia alba [Wang 2013]
- collected from a tepid spring, 41°C, pH 7.9, in Oguni-tyo, Kumamoto, Japan, gene sodA; Exiguobacterium sp., Exiguobacterium sp. OS-77 [Nonaka 2014]
- commercial prepapration, enzyme additionally catalyzes the reductive decomposition of S-nitroso-L-glutathione in presence of thiols; Bos taurus [Ye 2006]
- commercial preparation; Bos taurus [Michel 2005, Jiang 2007]
- contains a single type A isozyme Fe-SOD encoded by gene sodB; Helicobacter pylori [Esposito 2008]
- cowpea; Vigna unguiculata [Munoz 2005]
- cv. HD2329; Triticum aestivum [Asthir 2011]
- enzyme is oxygen-inducible; Halobacterium salinarum, Halobacterium salinarum NRL [Salin 1988]
- expression in Escherichia coli with His-tag; Danio rerio [Ken 2003b]
- expression in potato; Manihot esculenta [Tang 2006]
- expression of three enzyme isoforms; Phytophthora nicotianae [Blackman 2005]
- five isozymes of MnSOD; Phytophthora cinnamomi [Guzman-Deara 2013]
- formerly Anabaena sp., strain PCC 7120; Nostoc sp. [Regelsberger 2004]
- formerly Gonyaulax polyedra; Lingulodinium polyedra [Zeinali 2015]
- from blood sera of Colombian people; Leishmania amazonensis, Leishmania amazonensis MHOM/BR/73/M1845, Leishmania peruviana, Leishmania peruviana MHOM/PE/84/LC26 [Longoni 2014]
- from chimney walls of deep sea hydrothermal vents along the East Pacific Rise; Alvinella pompejana [Zeinali 2015]
- from the Chatujak market, Bangkok, Thailand, in June 2009; Stemona tuberosa [Niyomploy 2014]
- from the fish market of Sfax City, Tunisia; Sardinella aurita [Ben Khaled 2014]
- gene CuZnSOD; Cristaria plicata [Xu 2010]
- gene sod-1; Homo sapiens [Tuller 2009]
- gene sodA; Providencia alcalifaciens [Chen 2007]
- healthy Japanese and Caucasian individuals; Homo sapiens [Suzuki 2008]
- homozygous LDL-receptor-knockout mice, heterozygous ob/+, and wild-type C57BL6 mice; Mus musculus [Verreth 2007]
- infected with Salmonella typhimurium and Pseudomonas aeruginosa; Mus musculus [Takahashi 1988]
- intracellular parasite of the Eastern oyster crassostrea virginica; Perkinsus marinus [Ahmed 2003]
- isoform MnSOD; Homo sapiens, Rattus norvegicus [Chockalingam 2006, Raza 2005]
- isoform SOD1; Bos taurus, Homo sapiens [Agbas 2007]
- isoform SOD2; Saccharomyces cerevisiae, Cryptococcus neoformans [Yang 2006, Giles 2005, Luk 2005]
- isoform hSOD3, expression in Pichia pastoris; Homo sapiens [Chen 2006]
- isolated from Euphorbia characias, isozymes SODI, SODII; Phytomonas sp. [Marin 2004]
- isolated from a hot spring sample; uncultured bacterium [He 2007]
- isozyme Cu,Zn-SODIII; Nicotiana tabacum [Sheng 2004]
- isozymes Cu/Zn-SOD and Mn-SOD; Humicola lutea, Humicola lutea 103 [Krumova 2008]
- male C57BL/6 mice; Mus musculus [Gao 2008]
- male Wistar rats; Rattus norvegicus [Rezg 2008, Prabhu 2007]
- male rats; Rattus norvegicus, Rattus norvegicus Wistar [Inarrea 2011]
- manganese superoxide dismutase; Escherichia coli, Homo sapiens [Whittaker 2006, Ren 2006]
- nectarin I with Mn-SOD activity; Nicotiana sp. [Carter 2000]
- oxygen-inducible, extracellular Fe-SOD; Saccharolobus solfataricus [Cannio 2000]
- patients undergoing bypass graft surgery; Homo sapiens [Guzik 2005]
- patients with familial amyotrophic lateral scerosis FALS; Homo sapiens [DiDonato 2003]
- patients with idiopathic pulmonary fibrosis/usual interstitial pneumonia; Homo sapiens [Kinnula 2006]
- recombinant enzyme; Neospora caninum [Cho 2004]
- recombinant protein, isolation as metal-free apoprotein; Thermus thermophilus [Whittaker 2003]
- scallop Mn-superoxide dismutase; Mizuhopecten yessoensis [Ikebuchi 2006]
- several FeSOD and MnSOD isozymes; Fritillaria meleagris [Jevremovic 2010]
- silkworm; Bombyx mori [Yamamoto 2007]
- strain ATCC25521; Photobacterium leiognathi ATCC 25521 [Redford 1990]
- strain MH2; no activity in Colwellia sp., no activity in Colwellia sp. MH3 [Hünken 2008]
- strains KT2440 and PAO1, gene sodB; Pseudomonas putida [Heim 2003]
- strict anaerobic methanogenic archaeon; Methanobrevibacter arboriphilus, Methanobrevibacter arboriphilus AZ [Brioukhanov 2006]

References:
[Wagner 1989] Wagner, U.G.; Werber, M.M.; Beck, Y.; Hartman, J.R.; Frolow, F.; Sussman, J.L. Characterization of crystals of genetically engineered human manganese superoxide dismutase (1989), J. Mol. Biol., 206, 787-788.
[Redford 1990] Redford, S.M.; McRee, D.E.; Getzoff, E.D.; Steinman, H.M.; Tainer, J.A. Crystallographic characterization of a Cu,Zn superoxide dismutase from Photobacterium leiognathi (1990), J. Mol. Biol., 212, 449-451.
[Beyer 1991] Beyer, W.; Imlay, J.; Fridovich, I. SODs: varieties and distributions. X-ray crystallography of Mn-SODs and Fe-SODs (1991), Prog. Nucleic Acid Res. Mol. Biol., 40, 221-253.
[Cass 1985] Cass, A.E.G. Superoxide dismutases (1985), Top. Mol. Struct. Biol., 6, 121-156.
[Denariaz 1990] Denariaz, G.; Payne, W.J.; LeGall, J. Characterization of the superoxide dismutase of the denitrifying bacterium, Bacillus halodenitrificans (1990), Biol. Met., 3, 14-18.
[Walker 1991] Walker, J.L.; McLellan, K.M.; Robinson, D.S. Isolation and purification of superoxide dismutase purified from brussels sprouts (Brassica oleracea L. var. bullata sub var. gemmifera) (1991), Food Chem., 41, 1-9.
[Vig 1989] Vig, E.; Gabrielak, T.; Leyko, W.; Nemcsok, J.; Matkovics, B. Purification and characterization of Cu,Zn-superoxide dismutase from common carp liver (1989), Comp. Biochem. Physiol. B, 94, 395-397.
[Takao 1991] Takao, M.; Yasui, A.; Oikawa, A. Unique characteristics of superoxide dismutase of a strictly anaerobic archaebacterium Methanobacterium thermoautotrophicum (1991), J. Biol. Chem., 266, 14151-14154.
[Bueno 1992] Bueno, P.; del Rio, L.A. Purification and properties of glyoxysomal cuprozinc superoxide dismutase from watermelon cotyledons (Citrullus vulgaris Schrad) (1992), Plant Physiol., 98, 331-336.
[Sevilla 1982] Sevilla, F.; Lopez-Gorge, J.; del Rio, L.A. Characterization of a manganese superoxide dismutase from the higher plant Pisum sativum (1982), Plant Physiol., 70, 1321-1326.
[Salin 1982] Salin, M.L.; Bridges, S.M. Isolation and characterization of an iron-containing superoxide dismutase from water lily, Nuphar luteum (1982), Plant Physiol., 69, 161-165.
[Reinards 1984] Reinards, R.; Altdorf, R.; Ohlenbusch, H.D. Purification and properties of a manganese-containing superoxide dismutase from Acholeplasma laidlawii (1984), Hoppe-Seyler's Z. Physiol. Chem., 365, 577-585.
[Kwiatowski 1986] Kwiatowski, J.; Kaniuga, Z. Isolation and characterization of cytosolic and chloroplast isoenzymes of Cu,Zn-superoxide dismutase from tomato leaves and their relationship to other Cu,Zn-superoxide dismutases (1986), Biochim. Biophys. Acta, 874, 99-115.
[Ishikawa 1987] Ishikawa, T.; Hunaiti, A.R.; Piechot, G.; Wolf, B. Isolation and characterization of basic superoxide dismutase consisting of Mr-25,000 subunits in rat liver (1987), Eur. J. Biochem., 170, 317-323.
[Sanchez-Moreno 1989b] Sanchez-Moreno, M.; Monteoliva-Sanchez, M.; Ramoz-Cormenzana, A.; Monteoliva, M. Superoxide dismutase in strains of the genus Flavobacterium: isolation and characterization (1989), Arch. Microbiol., 152, 407-410.
[Matsuda 1990] Matsuda, Y.; Hagashiyama, S.; Kijima, Y.; Suzuki, K.; Kawano, K.; Akiyama, M.; Kawata, S.; Tarui, S.; Deutsch, H.F.; Taniguchi, N. Human liver manganese superoxide dismutase. Purification and crystallization, subunit association and sulfhydryl reactivity (1990), Eur. J. Biochem., 194, 713-720.
[McAdam 1977a] McAdam, M.E.; Fox, R.A.; Lavelle, F.; Fielden, E.M. A pulse-radiolysis study of the manganese-containing superoxide dismutase from Bacillus stearothermophilus. A kinetic model for the enzyme action (1977), Biochem. J., 165, 71-79.
[McAdam 1977b] McAdam, M.E.; Lavelle, F.; Fox, R.A.; Fielden, E.M. A pulse-radiolysis study of the manganese-containing superoxide dismutase from Bacillus stearothermophilus (1977), Biochem. J., 165, 81-87.
[Marklund 1984] Marklund, S.L. Properties of extracellular superoxide dismutase from human lung (1984), Biochem. J., 220, 269-272.
[Asayama 1985] Asayama, K.; Burr, I.M. Rat superoxide dismutases. Purification, labeling, immunoassay, and tissue concentration (1985), J. Biol. Chem., 260, 2212-2217.
[Salin 1978] Salin, M.L.; Day, E.D.; Crapo, J.D. Isolation and characterization of a manganese-containing superoxide dismutase from rat liver (1978), Arch. Biochem. Biophys., 187, 223-228.
[Sevilla 1980] Sevilla, F.; Lopez-Gorge, J.; Gomez, M.; del Rio, L.A. Manganese superoxide dismutase from a higher plant. Purification of a new Mn-containing enzyme (1980), Planta, 150, 153-157.
[Slykhouse 1976] Slykhouse, T.O.; Fee, J.A. Physical and chemical studies on bacterial superoxide dismutases. Purification and some anion binding properties of the iron-containing protein of Escherichia coli B (1976), J. Biol. Chem., 251, 5472-5477.
[Tsukuda 1987] Tsukuda, K.; Kido, T.; Ueda, S.; Terakawa, M.; Shimasue, Y.; Soda, K. Isolation and characterization of manganese-containing superoxide dismutase from Gluconobacter cerinus (1987), Agric. Biol. Chem., 51, 3323-3329.
[Lee 1988] Lee, T.H.; Lee, S.O. Purification and properties of superoxide dismutase from Bacillus circulans (1988), Agric. Biol. Chem., 52, 1361-1367.
[Salin 1988] Salin, M.L.; Oesterhelt, D. Purification of a manganese-containing superoxide dismutase from Halobacterium halobium (1988), Arch. Biochem. Biophys., 260, 806-810.
[Capo 1990] Capo, C.R.; Polticelli, F.; Calabrese, L.; Schinina, M.E.; Carri, M.T.; Rotilio, G. The Cu,Zn superoxide dismutase isoenzymes of Xenopus laevis: purification, identification of a heterodimer and differential heat sensitivity (1990), Biochem. Biophys. Res. Commun., 173, 1186-1193.
[Terech 1981] Terech, A.; Vignais, P.M. A manganese-containing superoxide dismutase from Paracoccus denitrificans (1981), Biochim. Biophys. Acta, 657, 411-424.
[Hayakawa 1985] Hayakawa, T.; Kanematsu, S.; Asada, K. Purification and characterization of thylakoid-bound Mn-superoxide dismutase in spinach chloroplasts (1985), Planta, 166, 111-116.
[Buchanan 1980] Buchanan, A.G.; Lees, H. Superoxide dismutase from nitrogen-fixing Azotobacter chroococcum: purification, characterization, and intracellular location (1980), Can. J. Microbiol., 26, 441-447.
[Salin 1980] Salin, M.L.; Bridges, S.M. Isolation and characterization of an iron-containing superoxide dismutase from a eucaryote, Brassica campestris (1980), Arch. Biochem. Biophys., 201, 369-374.
[Baum 1983] Baum, J.A.; Chandlee, J.M.; Scandalios, J.G. Purification and partial characterization of a genetically-defined superoxide dismutase (SOD-1) associated with maize chloroplasts (1983), Plant Physiol., 73, 31-35.
[Baum 1981] Baum, J.A.; Scandalios, J.G. Isolation and characterization of the cytosolic and mitochondrial superoxide dismutases of maize (1981), Arch. Biochem. Biophys., 206, 249-264.
[Henry 1980] Henry, L.E.A.; Cammack, R.; Schwitzguebel, J.P.; Palmer, J.M.; Hall, D.O. Intracellular localization, isolation and characterization of two distinct varieties of superoxide dismutase from Neurospora crassa (1980), Biochem. J., 187, 321-328.
[Ravindranath 1975] Ravindranath, S.D.; Fridovich, I. Isolation and characterization of a manganese-containing superoxide dismutase from yeast (1975), J. Biol. Chem., 250, 6107-6112.
[Sato 1977] Sato, S.; Harris, J.I. Superoxide dismutase from Thermus aquaticus. Isolation and characterisation of manganese and apo enzymes (1977), Eur. J. Biochem., 73, 373-381.
[Misra 1977] Misra, H.P.; Fridovich, I. Purification and properties of superoxide dismutase from a red alga, Porphyridium cruentum (1977), J. Biol. Chem., 252, 6421-6423.
[Kwiatowski 1985] Kwiatowski, J.; Safianowska, A.; Kaniuga, Z. Isolation and characterization of an iron-containing superoxide dismutase from tomato leaves, Lycopersicon esculentum (1985), Eur. J. Biochem., 146, 459-466.
[Le Trant 1983] Le Trant, N.; Meshnick, S.R.; Kitchener, K.; Eaton, J.W.; Cerami, A. Iron-containing superoxide dismutase from Crithidia fasciculata. Purification, characterization, and similarity to Leishmanial and trypanosomal enzymes (1983), J. Biol. Chem., 258, 125-130.
[Lee 1981b] Lee, Y.M.; Ayala, F.J.; Misra, H.P. Purification and properties of superoxide dismutase from Drosophila melanogaster (1981), J. Biol. Chem., 256, 8506-8509.
[Gregory 1985] Gregory, E.M. Characterization of the O2-induced manganese-containing superoxide dismutase from Bacteroides fragilis (1985), Arch. Biochem. Biophys., 238, 83-89.
[Duke 1985] Duke, M.V.; Salin, M.L. Purification and characterization of an iron-containing superoxide dismutase from a eucaryote, Ginkgo biloba (1985), Arch. Biochem. Biophys., 243, 305-314.
[Misra 1975] Misra, H.P.; Keele, B.B. The purification and properties of superoxide dismutase from a blue-green alga (1975), Biochim. Biophys. Acta, 379, 418-425.
[Sato 1978] Sato, S.; Nakazawa, K. Purification and properties of superoxide dismutase from Thermus thermophilus HB8 (1978), J. Biochem., 83, 1165-1171.
[Calabrese 1972] Calabrese, L.; Rotilio, G.; Mondovi, B. Cobalt erythrocuprein: preparation and properties (1972), Biochim. Biophys. Acta, 263, 827-829.
[Lumsden 1976] Lumsden, J.; Cammack, R.; Hall, D.O. Purification and physicochemical properties of superoxide dismutase from two photosynthetic microorganisms (1976), Biochim. Biophys. Acta, 438, 380-392.
[Yamakura 1976] Yamakura, F. Purification, crystallization and properties of iron-containing superoxide dismutase from Pseudomonas ovalis (1976), Biochim. Biophys. Acta, 422, 280-294.
[Kirby 1981] Kirby, T.W.; Lancaster, J.R.; Fridovich, I. Isolation and characterization of the iron-containing superoxide dismutase of Methanobacterium bryantii (1981), Arch. Biochem. Biophys., 210, 140-148.
[Ramanaiah 1992] Ramanaiah, M.; Venkaiah, B. Characterization of superoxide dismutase from south indian scorpion venom (1992), Biochem. Int., 26, 113-123.
[Tanaka 1996] Tanaka, K.; Takio, S.; Yamamoto, I.; Satoh, T. Purification of the cytosolic CuZn-superoxide dismutase (CuZn-SOD) of Marchantia paleacea var. diptera and its resemblance to CuZn-SOD from chloroplasts (1996), Plant Cell Physiol., 37, 523-529.
[Fujii 1995] Fujii, J.; Myint, T.; Seo, H.G.; Kyanoki, Y.; Ikeda, Y.; Taniguchi, N. Characterization of wild-type and amyotrophic lateral sclerosis-related mutant Cu,Zn-superoxide dismutases overproduced in baculovirus-infected insect cells (1995), J. Neurochem., 64, 1456-1461.
[Kim 1998] Kim, S.M.; Eum, W.S.; Kang, J.H. Expression, purification, and characterization of a familial amyotrophic lateral sclerosis-associated D90A Cu,Zn-superoxide dismutase mutant (1998), Mol. Cells, 8, 478-482.
[Ozturk-Urek 2001] Ozturk-Urek, R.; Tarhan, L. Purification and characterization of superoxide dismutase from chicken liver (2001), Comp. Biochem. Physiol. B, 128, 205-212.
[An 1997] An, S.S.; Kim, Y.M. Purification and characterization of a manganese-containing superoxide dismutase from a carboxydobacterium, Pseudomonas carboxydohydrogena (1997), Mol. Cells, 7, 730-737.
[Kang 1997] Kang, J.H.; Choi, B.J.; Kim, S.M. Expression and characterization of recombinant human Cu,Zn-superoxide dismutase in Escherichia coli (1997), J. Biochem. Mol. Biol., 30, 60-65.
[Liu 2002] Liu, W.; Zhu, R.H.; Li, G.P.; Wang, D.C. cDNA cloning, high-level expression, purification, and characterization of an avian Cu,Zn superoxide dismutase from Peking duck (2002), Protein Expr. Purif., 25, 379-388.
[He 2002] He, H.J.; Yuan, Q.S.; Yang, G.Z.; Wu, X.F. High-level expression of human extracellular superoxide dismutase in Escherichia coli and insect cells (2002), Protein Expr. Purif., 24, 13-17.
[Ikeda 1995] Ikeda, K.; Matsumi, S.; Magara, T.; Nakagawa, S. Purification and characterization of canine manganese superoxide dismutase and its immunohistochemical localization in canine heart compared with that of copper-zinc superoxide dismutase (1995), Int. J. Biochem. Cell Biol., 27, 1257-1265.
[Holdom 1996] Holdom, M.D.; Hay, R.J.; Hamilton, A.J. The Cu,Zn superoxide dismutases of Aspergillus flavus, Aspergillus niger, Aspergillus nidulans, and Aspergillus terreus: purification and biochemical comparison with the Aspergillus fumigatus Cu,Zn superoxide dismutase (1996), Infect. Immun., 64, 3326-3332.
[Palma 1998] Palma, J.M.; Lopez-Huertas, E.; Corpas, F.J.; Sandalio, L.M.; Gomez, M.; Del Rio, L.A. Peroxisomal manganese superoxide dismutase: purification and properties of the isoenzyme from pea leaves (1998), Physiol. Plant., 104, 720-726.
[Cannio 2000] Cannio, R.; D'Angelo, A.; Rossi, M.; Bartolucci, S. A superoxide dismutase from the archaeon Sulfolobus solfataricus is an extracellular enzyme and prevents the deactivation by superoxide of cell-bound proteins (2000), Eur. J. Biochem., 267, 235-243.
[Banci 1995] Banci, L.; Bertini, I.; Borsari, M.; Viezzoli, M.S.; Hallewell, R.A. Mutation of the metal-bridging proton-donor His63 residue in human copper, zinc superoxide dismutase. Biochemical and biophysical analysis of the His63-Cys mutant (1995), Eur. J. Biochem., 232, 220-225.
[Dos Santos 2000] Dos Santos, W.G.; Pacheco, I.; Liu, M.Y.; Teixeira, M.; Xavier, A.V.; LeGall, J. Purification and characterization of an iron superoxide dismutase and a catalase from the sulfate-reducing bacterium Desulfovibrio gigas (2000), J. Bacteriol., 182, 796-804.
[Borders 1998] Borders, C.L., Jr.; Bjerrum, M.J.; Schirmer, M.A.; Oliver, S.G. Characterization of recombinant Saccharomyces cerevisiae manganese-containing superoxide dismutase and its H30A and K170R mutants expressed in Escherichia coli (1998), Biochemistry, 37, 11323-11331.
[Carter 2000] Carter, C.; Thornburg, R.W. Tobacco nectarin I. Purification and characterization as a germin-like, manganese superoxide dismutase implicated in the defense of floral reproductive tissues (2000), J. Biol. Chem., 275, 36726-36733.
[Ahmed 2003] Ahmed, H.; Schott, E.J.; Gauthier, J.D.; Vasta, G.R. Superoxide dismutases from the oyster parasite Perkinsus marinus: purification, biochemical characterization, and development of a plate microassay for activity (2003), Anal. Biochem., 318, 132-141.
[Manduzio 2003] Manduzio, H.; Monsinjon, T.; Rocher, B.; Leboulenger, F.; Galap, C. Characterization of an inducible isoform of the Cu/Zn superoxide dismutase in the blue mussel Mytilus edulis (2003), Aquat. Toxicol., 64, 73-83.
[Whittaker 2003] Whittaker, J.W. The irony of manganese superoxide dismutase (2003), Biochem. Soc. Trans., 31, 1318-1321.
[Regelsberger 2004] Regelsberger, G.; Laaha, U.; Dietmann, D.; Ruker, F.; Canini, A.; Grilli-Caiola, M.; Furtmuller, P.G.; Jakopitsch, C.; Peschek, G.A.; Obinger, C. The iron superoxide dismutase from the filamentous cyanobacterium Nostoc PCC 7120. Localization, overexpression, and biochemical characterization (2004), J. Biol. Chem., 279, 44384-44393.
[Cho 2004] Cho, M.H.; Na, B.K.; Song, K.J.; Cho, J.H.; Kang, S.W.; Lee, K.H.; Song, C.Y.; Kim, T.S. Cloning, expression, and characterization of iron-containing superoxide dismutase from Neospora caninum (2004), J. Parasitol., 90, 278-285.
[Ken 2003b] Ken, C.F.; Lin, C.T.; Shaw, J.F.; Wu, J.L. Characterization of fish Cu/Zn-superoxide dismutase and its protection from oxidative stress (2003), Mar. Biotechnol., 5, 167-173.
[Marin 2004] Marin, C.; Rodriguez-Gonzalez, I.; Hitos, A.B.; Rosales, M.J.; Dollet, M.; Sanchez-Moreno, M. Purification and characterization of two iron superoxide dismutases of Phytomonas sp. isolated from Euphorbia characias (plant trypanosomatids) (2004), Parasitology, 129, 79-86.
[Sheng 2004] Sheng, L.; Zheng, X.; Tong, H.; Liu, S.; Du, J.; Liu, Q. Purification and characterization of cytosolic isoenzyme III of Cu,Zn-superoxide dismutase from tobacco leaves (2004), Plant Sci., 167, 1235-1241.
[Ahl 2004] Ahl, I.M.; Lindberg, M.J.; Tibell, L.A.E. Coexpression of yeast copper chaperone (yCCS) and CuZn-superoxide dismutases in Escherichia coli yields protein with high copper contents (2004), Protein Expr. Purif., 37, 311-319.
[Munoz 2005] Munoz, I.G.; Moran, J.F.; Becana, M.; Montoya, G. The crystal structure of an eukaryotic iron superoxide dismutase suggests intersubunit cooperation during catalysis (2005), Protein Sci., 14, 387-394.
[Takahashi 1988] Takahashi, M.; Ushijima, T.; Ozaki, Y. Changes in hepatic superoxide dismutase and xanthine oxidase activity in mice infected with Salmonella typhimurium and Pseudomonas aeruginosa (1988), J. Med. Microbiol., 26, 281-284.
[He 2007] He, Y.Z.; Fan, K.Q.; Jia, C.J.; Wang, Z.J.; Pan, W.B.; Huang, L.; Yang, K.Q.; Dong, Z.Y. Characterization of a hyperthermostable Fe-superoxide dismutase from hot spring (2007), Appl. Microbiol. Biotechnol., 75, 367-376.
[Michel 2005] Michel, E.; Nauser, T.; Sutter, B.; Bounds, P.L.; Koppenol, W.H. Kinetics properties of Cu,Zn-superoxide dismutase as a function of metal content (2005), Arch. Biochem. Biophys., 439, 234-240.
[Agbas 2007] Agbas, A.; Hui, D.; Wang, X.; Tek, V.; Zaidi, A.; Michaelis, E.K. Activation of brain calcineurin (Cn) by Cu-Zn superoxide dismutase (SOD1) depends on direct SOD1-Cn protein interactions occurring in vitro and in vivo (2007), Biochem. J., 405, 51-59.
[Ye 2006] Ye, M.; English, A.M. Binding of polyaminocarboxylate chelators to the active-site copper inhibits the GSNO-reductase activity but not the superoxide dismutase activity of Cu,Zn-superoxide dismutase (2006), Biochemistry, 45, 12723-12732.
[Brioukhanov 2006] Brioukhanov, A.L.; Nesatyy, V.J.; Netrusov, A.I. Purification and characterization of Fe-containing superoxide dismutase from Methanobrevibacter arboriphilus strain AZ (2006), Biochemistry (Moscow), 71, 441-447.
[Whittaker 2006] Whittaker, M.M.; Mizuno, K.; Baechinger, H.P.; Whittaker, J.W. Kinetic analysis of the metal binding mechanism of Escherichia coli manganese superoxide dismutase (2006), Biophys. J., 90, 598-607.
[Yang 2006] Yang, M.; Cobine, P.A.; Molik, S.; Naranuntarat, A.; Lill, R.; Winge, D.R.; Culotta, V.C. The effects of mitochondrial iron homeostasis on cofactor specificity of superoxide dismutase 2 (2006), EMBO J., 25, 1775-1783.
[Giles 2005] Giles, S.S.; Batinic-Haberle, I.; Perfect, J.R.; Cox, G.M. Cryptococcus neoformans mitochondrial superoxide dismutase: an essential link between antioxidant function and high-temperature growth (2005), Eukaryot. Cell, 4, 46-54.
[Chockalingam 2006] Chockalingam, K.; Luba, J.; Nick, H.S.; Silverman, D.N.; Zhao, H. Engineering and characterization of human manganese superoxide dismutase mutants with high activity and low product inhibition (2006), FEBS J., 273, 4853-4861.
[Kinnula 2006] Kinnula, V.L.; Hodgson, U.A.; Lakari, E.K.; Tan, R.J.; Sormunen, R.T.; Soini, Y.M.; Kakko, S.J.; Laitinen, T.H.; Oury, T.D.; Paeaekkoe, P.K. Extracellular superoxide dismutase has a highly specific localization in idiopathic pulmonary fibrosis/usual interstitial pneumonia (2006), Histopathology, 49, 66-74.
[Ikebuchi 2006] Ikebuchi, M.; Takeuchi, K.; Yamane, T.; Ogikubo, O.; Maeda, T.; Kimura, H.; Ohkubo, I. Primary structure and properties of Mn-superoxide dismutase from scallop adductor muscle (2006), Int. J. Biochem. Cell Biol., 38, 521-532.
[Chen 2006] Chen, H.L.; Yen, C.C.; Tsai, T.C.; Yu, C.H.; Liou, Y.J.; Lai, Y.W.; Wang, M.L.; Chen, C.M. Production and characterization of human extracellular superoxide dismutase in the methylotrophic yeast Pichia pastoris (2006), J. Agric. Food Chem., 54, 8041-8047.
[Luk 2005] Luk, E.; Yang, M.; Jensen, L.T.; Bourbonnais, Y.; Culotta, V.C. Manganese activation of superoxide dismutase 2 in the mitochondria of Saccharomyces cerevisiae (2005), J. Biol. Chem., 280, 22715-22720.
[Raza 2005] Raza, F.S.; Okamoto, M.; Takemori, H.; Vinson, G.P. Manganese superoxide dismutase activity in the rat adrenal (2005), J. Endocrinol., 184, 77-84.
[Jiang 2007] Jiang, W.; Han, Y.; Pan, Q.; Shen, T.; Liu, C. Roles of exogenous divalent metals in the nucleolytic activity of Cu,Zn superoxide dismutase (2007), J. Inorg. Biochem., 101, 667-677.
[DiDonato 2003] DiDonato, M.; Craig, L.; Huff, M.E.; Thayer, M.M.; Cardoso, R.M.F.; Kassmann, C.J.; Lo, T.P.; Bruns, C.K.; Powers,E.T.; Kelly, J.W.; Getzoff, E.D; Tainer, J.A. ALS Mutants o human superoxide dismutase form fibrous aggregates via framework destabilization (2003), J. Mol. Biol., 332, 601-615.
[Ren 2006] Ren, X.; Tu, C.; Bhatt, D.; Perry, J.J.; Tainer, J.A.; Cabelli, D.E.; Silverman, D.N. Kinetic and structural characterization of human manganese superoxide dismutase containing 3-fluorotyrosines (2006), J. Mol. Struct., 790, 168-173.
[Guzik 2005] Guzik, T.J.; Olszanecki, R.; Sadowski, J.; Kapelak, B.; Rudzi?ski, P.; Jopek, A.; Kawczynska, A.; Ryszawa, N.; Loster, J.; Jawien, J.; Czesnikiewicz-Guzik, M.; Channon, K.M.; Korbut, R. Superoxide dismutase activity and expression in human venous and arterial bypass graft vessels (2005), J. Physiol. Pharmacol., 56, 313-323.
[Blackman 2005] Blackman, L.M.; Mitchell, H.J.; Hardham, A.R. Characterisation of manganese superoxide dismutase from Phytophthora nicotianae (2005), Mycol. Res., 109, 1171-1183.
[Tang 2006] Tang, L.; Kwon, S.Y.; Kim, S.H.; Kim, J.S.; Choi, J.S.; Cho, K.Y.; Sung, C.K.; Kwak, S.S.; Lee, H.S. Enhanced tolerance of transgenic potato plants expressing both superoxide dismutase and ascorbate peroxidase in chloroplasts against oxidative stress and high temperature (2006), Plant Cell Rep., 25, 1380-1386.
[Kim 2000] Kim, Y.C.; Miller, C.D.; Anderson, A.J. Superoxide dismutase activity in Pseudomonas putida affects utilization of sugars and growth on root surfaces (2000), Appl. Environ. Microbiol., 66, 1460-1467.
[Heim 2003] Heim, S.; Ferrer, M.; Heuer, H.; Regenhardt, D.; Nimtz, M.; Timmis, K.N. Proteome reference map of Pseudomonas putida strain KT2440 for genome expression profiling: distinct responses of KT2440 and Pseudomonas aeruginosa strain PAO1 to iron deprivation and a new form of superoxide dismutase (2003), Environ. Microbiol., 5, 1257-1269.
[Yamamoto 2007] Yamamoto, K.; Kimura, M.; Aso, Y.; Banno, Y.; Koga, K. Characterization of superoxide dismutase from the fall webworm, Hyphantria cunea: comparison of its properties to superoxide dismutase from the silkworm Bombyx mori (2007), Appl. Entomol. Zool., 42, 465-472.
[Krumova 2008] Krumova, E.; Dolashki, A.; Pashova, S.; Dolashka-Angelova, P.; Stevanovic, S.; Hristova, R.; Stefanova, L.; Voelter, W.; Angelova, M. Unusual location and characterization of Cu/Zn-containing superoxide dismutase from filamentous fungus Humicola lutea (2008), Arch. Microbiol., 189, 121-130.
[Esposito 2008] Esposito, L.; Seydel, A.; Aiello, R.; Sorrentino, G.; Cendron, L.; Zanotti, G.; Zagari, A. The crystal structure of the superoxide dismutase from Helicobacter pylori reveals a structured C-terminal extension (2008), Biochim. Biophys. Acta, 1784, 1601-1606.
[Verreth 2007] Verreth, W.; De Keyzer, D.; Davey, P.C.; Geeraert, B.; Mertens, A.; Herregods, M.C.; Smith, G.; Desjardins, F.; Balligand, J.L.; Holvoet, P. Rosuvastatin restores superoxide dismutase expression and inhibits accumulation of oxidized LDL in the aortic arch of obese dyslipidemic mice (2007), Br. J. Pharmacol., 151, 347-355.
[Rezg 2008] Rezg, R.; Mornagui, B.; El-Fazaa, S.; Gharbi, N. Biochemical evaluation of hepatic damage in subchronic exposure to malathion in rats: effect on superoxide dismutase and catalase activities using native PAGE (2008), C. R. Biol., 331, 655-662.
[Prabhu 2007] Prabhu, H.R.; Nandini, M. Inhibition of selenium dependent glutathione peroxidase and superoxide dismutase in rats by diethyldithiocarbamate: effect of pre-administration of alpha-tocopherol (2007), Indian J. Exp. Biol., 45, 465-468.
[Gao 2008] Gao, F.; Koenitzer, J.R.; Tobolewski, J.M.; Jiang, D.; Liang, J.; Noble, P.W.; Oury, T.D. Extracellular superoxide dismutase inhibits inflammation by preventing oxidative fragmentation of hyaluronan (2008), J. Biol. Chem., 283, 6058-6066.
[Suzuki 2008] Suzuki, J.; Broeyer, F.; Cohen, A.; Takebe, M.; Burggraaf, J.; Mizushima, Y. Pharmacokinetics of PC-SOD, a lecithinized recombinant superoxide dismutase, after single- and multiple-dose administration to healthy Japanese and Caucasian volunteers (2008), J. Clin. Pharmacol., 48, 184-192.
[Lima 2007] Lima, O.C.; Larcher, G.; Vandeputte, P.; Lebouil, A.; Chabasse, D.; Simoneau, P.; Bouchara, J.P. Molecular cloning and biochemical characterization of a Cu,Zn-superoxide dismutase from Scedosporium apiospermum (2007), Microbes Infect., 9, 558-565.
[Chen 2007] Chen, X.; Kodama, T.; Iida, T.; Honda, T. Demonstration and characterization of manganese superoxide dismutase of Providencia alcalifaciens (2007), Microbiol. Immunol., 51, 951-961.
[Hünken 2008] Hünken, M.; Harder, J.; Kirst, G.O. Epiphytic bacteria on the Antarctic ice diatom Amphiprora kufferathii Manguin cleave hydrogen peroxide produced during algal photosynthesis (2008), Plant Biol., 10, 519-526.
[Sanchez-Venegas 2009] Sanchez-Venegas, J.R.; Dinamarca, J.; Moraga, A.G.; Gidekel, M. Molecular characterization of a cDNA encoding Cu/Zn superoxide dismutase from Deschampsia antarctica and its expression regulated by cold and UV stresses (2009), BMC Res. Notes, 2, 198.
[Tuller 2009] Tuller, E.R.; Beavers, C.T.; Lou, J.R.; Ihnat, M.A.; Benbrook, D.M.; Ding, W.Q. Docosahexaenoic acid inhibits superoxide dismutase 1 gene transcription in human cancer cells: the involvement of peroxisome proliferator-activated receptor alpha and hypoxia-inducible factor-2alpha signaling (2009), Mol. Pharmacol., 76, 588-595.
[Jevremovic 2010] Jevremovic, S.; Petric, M.; Zivkovic, S.; Trifunovic, M.; Subotic, A. Superoxide dismutase activity and isoenzyme profiles in bulbs of snakes head fritillary in response to cold treatment (2010), Arch. Biol. Sci., 62, 553-558.
[Xu 2010] Xu, H.H.; Ma, H.; Hu, B.Q.; Lowrie, D.B.; Fan, X.Y.; Wen, C.G. Molecular cloning, identification and functional characterization of a novel intracellular Cu-Zn superoxide dismutase from the freshwater mussel Cristaria plicata (2010), Fish Shellfish Immunol., 29, 615-622.
[Inarrea 2011] Inarrea, P.; Casanova, A.; Alava, M.A.; Iturralde, M.; Cadenas, E. Melatonin and steroid hormones activate intermembrane Cu,Zn-superoxide dismutase by means of mitochondrial cytochrome P450 (2011), Free Radic. Biol. Med., 50, 1575-1581.
[Nonaka 2014] Nonaka, K.; Yoon, K.S.; Ogo, S. Biochemical characterization of psychrophilic Mn-superoxide dismutase from newly isolated Exiguobacterium sp. OS-77 (2014), Extremophiles, 18, 363-373.
[Asthir 2011] Asthir, B.; Koundal, A.; Bains, N.S. Kinetic properties of cell wall bound superoxide dismutase in leaves of wheat (Triticum aestivum L.) following stripe rust (Puccinia striiformis) infection (2011), Indian J. Biochem. Biophys., 48, 341-345.
[Wang 2013] Wang, F.; Wu, Q.; Zhang, Z.; Chen, S.; Zhou, R. Cloning, expression, and characterization of iron superoxide dismutase in Sonneratia alba, a highly salt tolerant mangrove tree (2013), Protein J., 32, 259-265.
[Guzman-Deara 2013] Guzman-Deara, J.; Reyes-De la Cruz, H.; Beltran-Pena, E.M.; Castro-Mercado, E.; Garcia-Pineda, E. Identification and characterization of superoxide dismutase in Phytophthora cinnamomi (2013), Protoplasma, 250, 779-785.
[Orzolek 2013] Orzolek, A.; Wysocki, P.; Strzezek, J.; Kordan, W. Superoxide dismutase (SOD) in boar spermatozoa: purification, biochemical properties and changes in activity during semen storage (16?C) in different extenders (2013), Reprod. Biol., 13, 34-40.
[Ben Khaled 2014] Ben Khaled, H.; Ktari, N.; Siala, R.; Hmidet, N.; Bayoudh, A.; Nasri, M.; Ghorbel, S. A heat-stable Cu/Zn superoxide dismutase from the viscera of sardinelle (Sardinella aurita) purification and biochemical characterization (2014), Biologia (Poland), 69, 1770-1776 .
[Longoni 2014] Longoni, S.S.; Marin, C.; Sanchez-Moreno, M. Excreted Leishmania peruviana and Leishmania amazonensis iron-superoxide dismutase purification specific antibody detection in Colombian patients with cutaneous leishmaniasis (2014), Free Radic. Biol. Med., 69, 26-34 .
[Zeinali 2017] Zeinali, F.; Homaei, A.; Kamrani, E. Identification and kinetic characterization of a novel superoxide dismutase from Avicennia marina an antioxidant enzyme with unique features (2017), Int. J. Biol. Macromol., 105, 1556-1562 .
[Zeinali 2015] Zeinali, F.; Homaei, A.; Kamrani, E. Sources of marine superoxide dismutases characteristics and applications (2015), Int. J. Biol. Macromol., 79, 627-637 .
[Niyomploy 2014] Niyomploy, P.; Boonsombat, R.; Karnchanatat, A.; Sangvanich, P. A superoxide dismutase purified from the roots from Stemona tuberosa (2014), Prep. Biochem. Biotechnol., 44, 663-679 .